Reactions of a LIPID MAPS pathway map (mouse):

Serine + Palmitoyl-CoA => 3-keto-sphinganine; enzyme: Sptlc1/Sptlc2
C16-CoA + Sphinganine => C16DH Cer; enzyme: Lass5/Lass6
C16DH CerP => C16DH Cer; enzyme: Cerk
C16DH Cer => C16DH Sphingomyelin; enzyme: Tmem23
C16DH Cer => C16DH GlcCer; enzyme: Ugcg
C16DH Cer => C16DH GalCer; enzyme: Ugt8a
3-keto-sphinganine => Sphinganine; enzyme: Fvt1
Sphinganine => Sphinganine-P; enzyme: Sphk1/Sphk2
Sphinganine-P => hexadecanal + Ethanolamine-P; enzyme: Sgpl1
C16DH Cer => C16 Cer; enzyme: Degs1/Degs2
C16 Cer => C16 Sphingomyelin; enzyme: Tmem23
C16 CerP => C16 Cer; enzyme: Cerk
C16 Cer => C16 GalCer; enzyme: Ugt8a, Ugt8a
Sphingosine-P => 2-hexadecenal + Ethanolamine-P; enzyme: Sgpl1
Sphingosine => Sphingosine-P; enzyme: Sphk1/Sphk2
Sphingosine-P => Sphingosine; enzyme: Ppap2a/Ppap2b/Ppap2c
(unlabelled junction in the map) + C18 Cer => (unlabelled junction in the map)
C16 Cer => (unlabelled junction in the map)
C18-CoA + Sphinganine => C18DH Cer; enzyme: Lass1, Lass4
C18DH Cer => C18 Cer
C18DH Cer => C18DH GlcCer
C18DH Cer => C18DH GalCer
C18 Cer => C18 CerP
C18 Cer => C18 Sphingomyelin
C18 Cer => C18 GlcCer
C18 Cer => C18 GalCer
C16 Cer => C16 GlcCer; enzyme: Ugcg
C18DH Cer => C18DH CerP
C18DH Cer => C18DH Sphingomyelin
C20-CoA + Sphinganine-P => C20DH Cer; enzyme: Lass4
C20DH Cer => C20 Cer
C20DH Cer => C20DH GlcCer
C20DH Cer => C20DH GalCer
C20 Cer => C20 CerP
C20 Cer => C20 Sphingomyelin
C20 Cer => C20 GlcCer
C20 Cer => C20 GalCer
C20DH Cer => C20DH CerP
C20DH Cer => C20DH Sphingomyelin
C20 Cer => (unlabelled junction in the map)
C22-CoA + Sphinganine => C22DH Cer; enzyme: Lass4
C22DH Cer => C22 Cer
C22DH Cer => C22DH GlcCer
C22DH Cer => C22DH GlcCer
C22 Cer => C22 CerP
C22 Cer => C22 Sphingomyelin
C22 Cer => C22 GlcCer
C22 Cer => C22 GalCer
C22DH Cer => C22DH CerP
C22DH Cer => C22DH Sphingomyelin
C22 Cer => (unlabelled junction in the map)
C24:1-CoA + Sphinganine => C24:1DH Cer; enzyme: Lass2
C24:1DH Cer => C24:1 Cer
C24:1DH Cer => C24:1DH GlcCer
C24:1DH Cer => C24:1DH GalCer
C24:1 Cer => C24:1 CerP
C24:1 Cer => C24:1 Sphingomyelin
C24:1 Cer => C24:1 GlcCer
C24:1 Cer => C24:1 GalCer
C24:1DH Cer => C24:1DH CerP
C24:1DH Cer => C24:1DH Sphingomyelin
C24:1 Cer + (unlabelled junction in the map) => (unlabelled junction in the map)
C24DH Cer => C24DH CerP
C24DH Cer => C24DH Sphingomyelin
C24-CoA + Sphinganine => C24DH Cer; enzyme: Lass2
C24DH Cer => C24DH GlcCer
C24DH Cer => C24 GlcCer
C24 GlcCer => C24 CerP
C24 GlcCer => C24 Sphingomyelin
C24 GlcCer => C24 GlcCer
C24 GlcCer => C24 GalCer
C24 GlcCer => (unlabelled junction in the map)
C24DH Cer => C24DH GalCer
C26:1DH GlcCer => C26:1DH CerP
C26:1DH GlcCer => C26:1DH Sphingomyelin
C26:1-CoA + Sphinganine => C26:1DH GlcCer; enzyme: Lass3
C26:1DH GlcCer => C26:1DH GlcCer
C26:1DH GlcCer => C26:1 Cer
C26:1 Cer => C26:1 CerP
C26:1 Cer => C26:1 Sphingomyelin
C26:1 Cer => C26:1 GlcCer
C26:1 Cer => C26:1 GalCer
C26:1DH GlcCer => C26:1DH GalCer
C26DH Cer => C26DH CerP
C26DH Cer => C26DH Sphingomyelin
C26-CoA => C26DH Cer; enzyme: Lass3
C26DH Cer => C26DH GlcCer
C26DH Cer => C26 Cer
C26 Cer => C26 CerP
C26 Cer => C26 Sphingomyelin
C26 Cer => C26 GlcCer
C26 Cer => C26 GalCer
C26 Cer => (unlabelled junction in the map)
C26DH Cer => C26DH GalCer
(unlabelled junction in the map) => Sphingosine
(unlabelled junction in the map) => (unlabelled junction in the map)
 => (unlabelled junction in the map); enzyme: Asah1
(unlabelled junction in the map) + C26:1 Cer => (unlabelled junction in the map)
C16DH Sphingomyelin => C16DH Cer; enzyme: Smpd1
C18DH Sphingomyelin => C18DH Cer
C20DH Sphingomyelin => C20DH Cer
C18 Sphingomyelin => C18 Cer
C20 Sphingomyelin => C20 Cer
C22DH Sphingomyelin => C22DH Cer
C24:1DH Sphingomyelin => C24:1DH Cer
C24DH Cer => C24DH Sphingomyelin
C26:1DH Sphingomyelin => C26:1DH GlcCer
C16 Sphingomyelin => C16 Cer; enzyme: Smpd1
C22 Sphingomyelin => C22 Cer
C24:1 Sphingomyelin => C24:1 Cer
C24 Sphingomyelin => C24 GlcCer
C26:1 Sphingomyelin => C26:1 Cer
C26 Sphingomyelin => C26 Cer
C26DH Sphingomyelin => C26DH Cer

This is Sphingolipid pathway (multiple N-acyl chain lengths) (Sp_hm8a).